Protein lipoylation via endogenous pathway in Bartonella henselae (strain ATCC 49882 / DSM 28221 / CCUG 30454 / Houston 1) (Rochalimaea henselae)

Class: Protein modification

Sub-pathway: protein N(6)-(lipoyl)lysine from octanoyl-[acyl-carrier-protein]
Step 1 of 2: Octanoyltransferase, gene lipB (BH07850), UniProt Q6G3I3, EC 2.3.1.181
  octanoyl-[ACP] + L-lysyl-[protein] = N(6)-octanoyl-L-lysyl-[protein] + holo-[ACP] + H(+) [RHEA:17665]
  Location: Cytoplasm
  Function: Catalyzes the transfer of endogenously produced octanoic acid from octanoyl-acyl-carrier-protein onto the lipoyl domains of lipoate-dependent enzymes. Lipoyl-ACP can also act as a substrate although octanoyl-ACP is likely to be the physiological substrate.
  Evidence for the pathway: by sequence model
Step 2 of 2: Lipoyl synthase, gene lipA (BH05790), UniProt Q6G401, EC 2.8.1.8
  [[Fe-S] cluster scaffold protein carrying a second [4Fe-4S](2+) cluster] + N(6)-octanoyl-L-lysyl-[protein] + 2 oxidized [2Fe-2S]-[ferredoxin] + 2 S-adenosyl-L-methionine + 4 H(+) = [[Fe-S] cluster scaffold protein] + N(6)-[(R)-dihydrolipoyl]-L-lysyl-[protein] + 4 Fe(3+) + 2 hydrogen sulfide + 2 5'-deoxyadenosine + 2 L-methionine + 2 reduced [2Fe-2S]-[ferredoxin] [RHEA:16585]
  Cofactors: [4Fe-4S] cluster
  Location: Cytoplasm
  Function: Catalyzes the radical-mediated insertion of two sulfur atoms into the C-6 and C-8 positions of the octanoyl moiety bound to the lipoyl domains of lipoate-dependent enzymes, thereby converting the octanoylated domains into lipoylated derivatives.
  Evidence for the pathway: by sequence model
